L-tryptophan biosynthesis in Campylobacter hominis (strain ATCC BAA-381 / DSM 21671 / CCUG 45161 / LMG 19568 / NCTC 13146 / CH001A)

Class: Amino-acid biosynthesis

Sub-pathway: L-tryptophan from chorismate
Step 4 of 5: Indole-3-glycerol phosphate synthase, gene trpC (CHAB381_1323), UniProt A7I2Y2, EC 4.1.1.48
  1-(2-carboxyphenylamino)-1-deoxy-D-ribulose 5-phosphate + H(+) = (1S,2R)-1-C-(indol-3-yl)glycerol 3-phosphate + CO2 + H2O [RHEA:23476]
  Evidence for the pathway: by sequence model
